HLA-E: innate immunity interactions
Curated in InnateDB. Organism: Homo sapiens.

HLA-E, B2M, KLRC1 and KLRD1 forms a complex (complex assembly). x-ray crystallography, PMID 18448674
KLRC1 and KLRD1 directly interacts with HLA-E (direct interaction). surface plasmon resonance, PMID 18083576
KLRC1 and KLRD1 directly interacts with HLA-E (direct interaction). surface plasmon resonance, PMID 18448674
KLRC2 and KLRD1 directly interacts with HLA-E (direct interaction). surface plasmon resonance, PMID 18448674